Organism: Paracidovorax citrulli (strain AAC00-1) (Acidovorax citrulli)

Sub-pathway: succinate from succinyl-CoA (ligase route)
Step 1 of 1: Succinate--CoA ligase [ADP-forming] subunit beta, gene sucC (Aave_4684), UniProt A1TW81, EC 6.2.1.5
  succinyl-CoA + ADP + phosphate => succinate + ATP + CoA [RHEA:17661]
  succinyl-CoA + GDP + phosphate => GTP + succinate + CoA [RHEA:22120]
  Cofactors: Mg(2+)
  Evidence for the pathway: by sequence model

Pathway: tricarboxylic acid cycle (carbohydrate metabolism) in Paracidovorax citrulli (strain AAC00-1) (Acidovorax citrulli).
